EC 5.1.3.40: D-tagatose 6-phosphate 4-epimerase

Reaction catalysed:
- keto-D-tagatose 6-phosphate = keto-D-fructose 6-phosphate
Comments:
- The enzyme from Agrobacterium fabrum C58 is part of D-altritol and galactitol degradation pathways.
Class: Isomerases (EC 5.-.-.-) > Racemases and epimerases (EC 5.1.-.-) > Acting on carbohydrates and derivatives (EC 5.1.3.-)
Rhea reactions: keto-D-tagatose 6-phosphate = keto-D-fructose 6-phosphate (RHEA:51712)
Pathways recorded on its proteins:
- Carbohydrate metabolism (1)

Swiss-Prot proteins (1 in 1 organisms):
- Agrobacterium fabrum (strain C58 / ATCC 33970) (Agrobacterium tumefaciens (strain C58)): Atu3167 (A9CES6)
